# Autosomal Recessive Chronic Granulomatous Disease
Organism: Homo sapiens
Source: DisGeNet, disease

Members (3):
1. CYBA, CYBB, G6PD